Syt4, Synaptotagmin 4 (Drosophila melanogaster)
===============================================

Lipid-related gene in the LIPID MAPS Proteome Database (LMP008936). Gene ID 40876. UniProt Q9U6P7.

Synonyms: CG10047; D.Syt IV; Dmel\CG10047; dsyt4; syt 4; Syt IV; syt4; SYT4; sytIV; SytIV
Map Location: 84D3-84D3
Similarity: Contains 2 C2 domains.
Similarity: Contains C2 domains.
GO function: calcium-dependent phospholipid binding (IDA); phosphatidylserine binding (IDA); SNARE binding (IPI); transporter activity (IEA)
GO process: neurotransmitter secretion (NAS); positive regulation of vesicle fusion (IDA); regulation of neurotransmitter secretion (IMP); regulation of synaptic plasticity (IMP); synaptic vesicle exocytosis (ISS); vesicle-mediated transport (NAS)
GO component: apical plasma membrane (IDA); neuromuscular junction (IDA); postsynaptic membrane (IDA); synaptic vesicle (ISS); vesicle (IDA)
Domains: C2 domain; Synaptotagmin